Category: Leukemia, Myelocytic, Acute
Organism: Homo sapiens
Source: DisGeNet, disease

Members (139):
- ADCY7, AGRN, ANXA2, ANXA4, ANXA5, ANXA6, AQP9, ARHGAP26, ASMTL, ASXL2, ATP1B1, BAALC, BACH2, BCL2, BCOR, BRIP1, CAPG, CAPN2, CASP7, CBFB, CBL, CBLB, CBLC, CCND2, CD33, CD44, CD9, CDK6, CEBPA, CEBPD, CHMP5, CNR2, CREBBP, CSF1R, CSF2, CSF3, CSF3R, CST3, CTNNA1, CTSH, CTSZ, CUX1, DAPK1, DHX15, DNMT3A, EHD3, EHMT2, EIF4EBP1, ENAH, ENO2
- EP300, ERG, ETV6, FANCA, FANCC, FANCD2, FANCE, FANCF, FANCG, FAS, FHL2, FLT3, FOXO1, FXYD6, GAS2L1, GATA2, GFI1, GPR183, GTF2I, H1-0, H1-2, HGF, HOXA9, HRAS, HSPB1, ID2, IDH1, IDH2, IFI30, JAK1, JAK2, KIT, KMT2A, KMT2C, KRAS, LPAR1, LYL1, MET, MN1, MX1, MYC, MYH11, NF1, NOTCH2, NPM1, NRAS, NUP98, PALB2, PDE4B, PIM2
- POU4F1, PSIP1, PTPN11, PTPRT, PXDN, RAD21, RASGRP1, RGS2, RUNX1, RUNX1T1, RUNX3, S100A10, S100A8, SBDS, SEPTIN9, SETBP1, SETD2, SF3B1, SGK1, SH2B3, SPARC, SPI1, SPRY4, STAT3, SVIL, SYNGR1, TCEA2, TET2, TNFSF10, TP53, TRH, TRIO, TSC2, TUBB2A, U2AF1, VOPP1, VSIG4, WT1, ZBTB7A